Pathway: CTP biosynthesis via de novo pathway
Organism: Shewanella sp. (strain W3-18-1)

Class: Pyrimidine metabolism

Sub-pathway: UDP from UMP (UMPK route)
Step 1 of 1: Uridylate kinase, gene pyrH (Sputw3181_2753), UniProt A1RLM5, EC 2.7.4.22
  UMP + ATP = UDP + ADP [RHEA:24400]
  Regulation: Allosterically activated by GTP. Inhibited by UTP.
  Location: Cytoplasm
  Evidence for the pathway: by sequence model

Sub-pathway: CTP from UDP
Step 2 of 2: CTP synthase, gene pyrG (Sputw3181_1254), UniProt A1RHF2, EC 6.3.4.2
  UTP + L-glutamine + ATP + H2O = CTP + L-glutamate + ADP + phosphate + 2 H(+) [RHEA:26426]
  L-glutamine + H2O = L-glutamate + NH4(+) [RHEA:15889]
  UTP + NH4(+) + ATP = CTP + ADP + phosphate + 2 H(+) [RHEA:16597]
  Regulation: Allosterically activated by GTP, when glutamine is the substrate; GTP has no effect on the reaction when ammonia is the substrate. The allosteric effector GTP functions by stabilizing the protein conformation that binds the tetrahedral intermediate(s) formed during glutamine hydrolysis. Inhibited by the product CTP, via allosteric rather than competitive inhibition.
  Evidence for the pathway: by sequence model
